Causal activity model. Organism: Saccharomyces cerevisiae S288C.

1. activity of CPX-1651 [PMID 12970570]
   is causally upstream of or within mRNA splicing, via spliceosome [PMID 12970570]

Gene products: CPX-1651

Model: enabled by CPX-1651 Scer